RHEA:11268: D-cysteine desulfhydrase

Enzyme classification: EC 4.4.1.15, D-cysteine desulfhydrase
Equation: D-cysteine + H2O = hydrogen sulfide + pyruvate + NH4(+) + H(+)
Left side:
- D-cysteine [D-cysteine zwitterion]: CHEBI:35236; formula C3H7NO2S, charge 0; SMILES [NH3+][C@H](CS)C(=O)[O-]
- H2O [water]: CHEBI:15377; formula H2O, charge 0; SMILES O
Right side:
- hydrogen sulfide [hydrosulfide]: CHEBI:29919; formula HS, charge -1; SMILES [SH-]
- pyruvate: CHEBI:15361; formula C3H3O3, charge -1; SMILES CC(=O)C(=O)[O-]
- NH4(+) [ammonium]: CHEBI:28938; formula H4N, charge 1; SMILES [NH4+]
- H(+) [hydron]: CHEBI:15378; formula H, charge 1; SMILES [H+]
Reaction SMILES (left to right): [NH3+][C@H](CS)C(=O)[O-].[H]O[H]>>[H][S-].CC(=O)C(=O)[O-].[H][N+]([H])([H])[H].[H+]
Status: approved, chemically balanced.
Gene Ontology function: GO:0019148 D-cysteine desulfhydrase activity
Cross-references: EcoCyc DCYSDESULF-RXN; MetaCyc DCYSDESULF-RXN; KEGG R01874

Enzymes curated in Swiss-Prot (49 proteins, 47 organisms):
- Arabidopsis thaliana (Mouse-ear cress): At3g26115, D-cysteine desulfhydrase 2, mitochondrial (A1L4V7); DCD, Bifunctional D-cysteine desulfhydrase/1-aminocyclopropane-1-carboxylate deaminase, mitochondrial (F4HYF3; experimental; PMID:15720402)
- Escherichia coli (strain K12): dcyD, D-cysteine desulfhydrase (P76316; experimental; PMID:3908101)
- Oryza sativa subsp. japonica (Rice): Os01g0695600, Putative D-cysteine desulfhydrase 2, mitochondrial (B9EYZ1); DCD1, D-cysteine desulfhydrase 1, mitochondrial (Q6ZHE5; experimental; PMID:37499960)
- Escherichia coli (strain 55989 / EAEC): dcyD, D-cysteine desulfhydrase (B7L8T2; by sequence model)
- Escherichia coli (strain ATCC 8739 / DSM 1576 / NBRC 3972 / NCIMB 8545 / WDCM 00012 / Crooks): dcyD, D-cysteine desulfhydrase (B1IZY5; by sequence model)
- Escherichia coli (strain K12 / DH10B): dcyD, D-cysteine desulfhydrase (B1X677; by sequence model)
- Escherichia coli (strain K12 / MC4100 / BW2952): dcyD, D-cysteine desulfhydrase (C4ZQJ7; by sequence model)
- Escherichia coli (strain SMS-3-5 / SECEC): dcyD, D-cysteine desulfhydrase (B1LQT7; by sequence model)
- Escherichia coli (strain UTI89 / UPEC): dcyD, D-cysteine desulfhydrase (Q1RAM1; by sequence model)
- Escherichia coli O127:H6 (strain E2348/69 / EPEC): dcyD, D-cysteine desulfhydrase (B7UST8; by sequence model)
- Escherichia coli O157:H7: dcyD, D-cysteine desulfhydrase (Q8XBC7; by sequence model)
- Escherichia coli O157:H7 (strain EC4115 / EHEC): dcyD, D-cysteine desulfhydrase (B5YRU5; by sequence model)
- Escherichia coli O17:K52:H18 (strain UMN026 / ExPEC): dcyD, D-cysteine desulfhydrase (B7NBR4; by sequence model)
- Escherichia coli O45:K1 (strain S88 / ExPEC): dcyD, D-cysteine desulfhydrase (B7MCH6; by sequence model)
- Escherichia coli O6:H1 (strain CFT073 / ATCC 700928 / UPEC): dcyD, D-cysteine desulfhydrase (P59329; by sequence model)
- Escherichia coli O7:K1 (strain IAI39 / ExPEC): dcyD, D-cysteine desulfhydrase (B7NRG1; by sequence model)
- Escherichia coli O8 (strain IAI1): dcyD, D-cysteine desulfhydrase (B7M363; by sequence model)
- Escherichia coli O81 (strain ED1a): dcyD, D-cysteine desulfhydrase (B7MWA6; by sequence model)
- Escherichia coli O9:H4 (strain HS): dcyD, D-cysteine desulfhydrase (A8A1C2; by sequence model)
- Escherichia fergusonii (strain ATCC 35469 / DSM 13698 / CCUG 18766 / IAM 14443 / JCM 21226 / LMG 7866 / NBRC 102419 / NCTC 12128 / CDC 0568-73): dcyD, D-cysteine desulfhydrase (B7LP46; by sequence model)
- Klebsiella pneumoniae subsp. pneumoniae (strain ATCC 700721 / MGH 78578): dcyD, D-cysteine desulfhydrase (A6TB69; by sequence model)
- Klebsiella variicola (strain 342) (Klebsiella pneumoniae): dcyD, D-cysteine desulfhydrase (B5XPW3; by sequence model)
- Salmonella agona (strain SL483): dcyD, D-cysteine desulfhydrase (B5F2T4; by sequence model)
- Salmonella choleraesuis (strain SC-B67): dcyD, D-cysteine desulfhydrase (Q57N48; by sequence model)
- Salmonella dublin (strain CT_02021853): dcyD, D-cysteine desulfhydrase (B5FRX8; by sequence model)
- Salmonella enteritidis PT4 (strain P125109): dcyD, D-cysteine desulfhydrase (B5R104; by sequence model)
- Salmonella gallinarum (strain 287/91 / NCTC 13346): dcyD, D-cysteine desulfhydrase (B5R890; by sequence model)
- Salmonella heidelberg (strain SL476): dcyD, D-cysteine desulfhydrase (B4T849; by sequence model)
- Salmonella newport (strain SL254): dcyD, D-cysteine desulfhydrase (B4SW60; by sequence model)
- Salmonella paratyphi A (strain AKU_12601): dcyD, D-cysteine desulfhydrase (B5BGB4; by sequence model)
- Salmonella paratyphi A (strain ATCC 9150 / SARB42): dcyD, D-cysteine desulfhydrase (Q5PI07; by sequence model)
- Salmonella paratyphi B (strain ATCC BAA-1250 / SPB7): dcyD, D-cysteine desulfhydrase (A9MU62; by sequence model)
- Salmonella paratyphi C (strain RKS4594): dcyD, D-cysteine desulfhydrase (C0Q2A0; by sequence model)
- Salmonella schwarzengrund (strain CVM19633): dcyD, D-cysteine desulfhydrase (B4TYX4; by sequence model)
- Salmonella typhi: dcyD, D-cysteine desulfhydrase (Q8Z5S9; by sequence model)
- Salmonella typhimurium (strain LT2 / SGSC1412 / ATCC 700720): dcyD, D-cysteine desulfhydrase (Q8ZNT7; by sequence model)
- Serratia proteamaculans (strain 568): dcyD, D-cysteine desulfhydrase (A8GFZ8; by sequence model)
- Shigella boydii serotype 18 (strain CDC 3083-94 / BS512): dcyD, D-cysteine desulfhydrase (B2TXG4; by sequence model)
- Shigella flexneri: dcyD, D-cysteine desulfhydrase (P59330; by sequence model)
- Shigella flexneri serotype 5b (strain 8401): dcyD, D-cysteine desulfhydrase (Q0T3K8; by sequence model)
- Shigella sonnei (strain Ss046): dcyD, D-cysteine desulfhydrase (Q3Z2U3; by sequence model)
- Yersinia enterocolitica serotype O:8 / biotype 1B (strain NCTC 13174 / 8081): dcyD, D-cysteine desulfhydrase (A1JSN4; by sequence model)
- Yersinia pestis: dcyD, D-cysteine desulfhydrase (Q8ZF73; by sequence model)
- Yersinia pestis (strain Pestoides F): dcyD, D-cysteine desulfhydrase (A4TK60; by sequence model)
- Yersinia pestis bv. Antiqua (strain Nepal516): dcyD, D-cysteine desulfhydrase (Q1CHC4; by sequence model)
- Yersinia pseudotuberculosis serotype I (strain IP32953): dcyD, D-cysteine desulfhydrase (Q66BQ4; by sequence model)
- Yersinia pseudotuberculosis serotype O:1b (strain IP 31758): dcyD, D-cysteine desulfhydrase (A7FJ17; by sequence model)

Literature: PMID:15720402, PMID:3908101, PMID:37499960
